# OAS1 gain-of-function mutation
KEGG variant 4940v1, Homo sapiens
Type: Gain of function
Gene: OAS3  2'-5'-oligoadenylate synthase 3 isoform 1

[Variations]
- mutations; OmimVar: 164350

[Networks]
- NLR signaling (nt06521)

[Diseases]
- Primary immunodeficiency disease (H01725)

[References]
- Magg T et al. Heterozygous OAS1 gain-of-function variants cause an autoinflammatory immunodeficiency. Sci Immunol 6:6/60/eabf9564 (2021) doi:10.1126/sciimmunol.abf9564
